Vitamin D on obesity and bone
Role of sirtuins in obesity and osteoporosis: molecular mechanisms and therapeutic targets. Yikuan Du, et al. Cell Commun Signal. 2025;23(NA). PMC11724515, F4

Effects of vitamin D on obesity and bone. Low vitamin D levels, which are common in obese people, reduce the activity of AMPK and SIRT1 in obese adipose tissue, and weaken the ability of AMPK/SIRT1 signaling pathway to promote white adipose tissue “browning”. Treatment with 1,25 (OH) 2D prevented hepatic TG accumulation, lipid peroxidation, and cell death, inhibited NLRP3 inflammasome, and increased phosphorylation of SIRT1 and AMPK. SIRT1/FOXO3a signaling pathway improves bone loss induced by 1,25 (OH) 2D deficiency. Vitamin D3 stimulated the proliferation and osteogenic differentiation of BMSCs partly through SIRT1. Abbreviation: 1,25 (OH) 2D, 1, 25-dihydroxyvitamin D; TG, triglyceride; BMSCs, bone marrow mesenchymal stem cells

Automatic matches of the figure's words to Homo sapiens gene names (unchecked): SIRT1, TG, NLRP3
